MNXR133825: D-amino-acid oxidase

Reaction: 2-oxosuccinamate + NH4(+) + H2O2 = D-asparagine + O2 + H2O
Mass and charge balanced.
Compounds:
- 2-oxosuccinamate (MNXM1091726; chebi:57735), C4H4NO4, charge -1, SMILES NC(=O)CC(=O)C(=O)[O-]
- NH4(+) (MNXM729302; chebi:28938), H4N, charge 1, SMILES [H][N+]([H])([H])[H]
- H2O2 (MNXM732620; chebi:16240), H2O2, charge 0, SMILES [H]OO[H]
- D-asparagine (MNXM7235; chebi:74337), C4H8N2O3, charge 0, SMILES NC(=O)C[C@@H]([NH3+])C(=O)[O-]
- O2 (MNXM735438; chebi:15379), O2, charge 0, SMILES O=O
- H2O (WATER; mnx:WATER), H2O, charge 0, SMILES [H]O[H]
EC numbers: 1.4.3.3 (D-amino-acid oxidase)

The same reaction in each source database:
- Rhea 78243: D-asparagine + O2 + H2O = 2-oxosuccinamate + H2O2 + NH4(+)
- SABIO-RK 9589: H2O + O2 + D-Asparagine = NH3 + H2O2 + 2-Oxosuccinamate
